APE2 (SGD:S000001640)
Organism: Saccharomyces cerevisiae S288C
Type: Gene Ontology causal activity model

Annotated activities:
- APE2 has metalloaminopeptidase activity [PMID 6352682]
- APE2 acts in peptide catabolic process [PMID 3286257]
- APE2 has zinc ion binding [PMID 30358795]
Other statements:
- APE2 (located in cell wall-bounded periplasmic space) [PMID 383482]
- APE2 (located in extracellular region) [PMID 383482]
- APE2 (located in mitochondrion) [PMID 24769239]
- APE2 (located in nucleus) [PMID 26928762]